GSDMD
Type: protein
Organism: Homo sapiens
Identifier: P57764
Protein name: Gasdermin-D

Curated causal relations that act on it:
CASP4 (Caspase-4) up-regulates the activity of GSDMD by cleavage at Asp275 (CLHNFLTdGVPAEGA).
  Evidence (PMID 26375003; Homo sapiens, HEK-293 cell): Co-expression of GSDMD with caspase-1, 4, 5 or 11 but not apoptotic caspases (caspase-2, 8 and 9) in 293T cells induced the same cleavage of GSDMD inflammatory caspases specifically cleave GSDMD after the 272FLTD275 (or 273LLSD276) sequence  

CASP5 (Caspase-5) up-regulates the activity of GSDMD by cleavage at Asp275 (CLHNFLTdGVPAEGA).
  Evidence (PMID 26375003; Homo sapiens, HEK-293 cell): Co-expression of GSDMD with caspase-1, 4, 5 or 11 but not apoptotic caspases (caspase-2, 8 and 9) in 293T cells induced the same cleavage of GSDMD inflammatory caspases specifically cleave GSDMD after the 272FLTD275 (or 273LLSD276) sequence  

Caspase 1 complex (complex: CASP1) up-regulates the activity of GSDMD by cleavage at Asp275 (CLHNFLTdGVPAEGA).
  Evidence (PMID 26375003; Homo sapiens, HEK-293 cell): Co-expression of GSDMD with caspase-1, 4, 5 or 11 but not apoptotic caspases (caspase-2, 8 and 9) in 293T cells induced the same cleavage of GSDMD inflammatory caspases specifically cleave GSDMD after the 272FLTD275 (or 273LLSD276) sequence  